pseudooxynicotine dehydrogenase
EC 1.4.2.3
Class: Oxidoreductases > Acting on the CH-NH2 group of donors > With a cytochrome as acceptor
Systematic name: 4-(methylamino)-1-(pyridin-3-yl)butan-1-one:c-type cytochrome oxidoreductase (methylamine releasing)
Also called: pnaO (gene name)

## Reaction
- pseudooxynicotine + H2O + 2 ferricytochrome c = 4-oxo-4-(pyridin-3-yl)butanal + methylamine + 2 ferrocytochrome c + 2 H+

## Reactions in KEGG
- Pseudooxynicotine + H2O + 2 Ferricytochrome c <=> 4-Oxo-1-(3-pyridyl)-1-butanone + Methylamine + 2 Ferrocytochrome c + 2 H+ (R10103)

## Substrates
- pseudooxynicotine; H2O; ferricytochrome c

## Products
- 4-oxo-4-(pyridin-3-yl)butanal; methylamine; ferrocytochrome c; H+

## Pathways
- Nicotinate and nicotinamide metabolism (map00760)
- Metabolic pathways (map01100)
- Microbial metabolism in diverse environments (map01120)

## Comment
- Contains one non-covalently bound FAD molecule per dimer. This enzyme, characterized from the soil bacteria Pseudomonas sp. HZN6 and Pseudomonas putida S16, is involved in nicotine degradation.

## Orthologs
- pseudooxynicotine dehydrogenase (pao, K20158)

## History
- EC 1.4.2.3 created 2012 as EC 1.4.3.24, transferred 2022 to EC 1.4.2.3

## References
- Qiu J et al. Functional identification of two novel genes from Pseudomonas sp. strain HZN6 involved in the catabolism of nicotine. Appl Environ Microbiol 78:2154-60 (2012) PMID:22267672
- Choudhary V et al. The enzyme pseudooxynicotine amine oxidase from Pseudomonas putida S16 is not an oxidase, but a dehydrogenase. J Biol Chem 298:102251 (2022) PMID:35835223
